Cefonicid Drug Metabolism Action Pathway (SMP0143708, PW145376)

Organism: Homo sapiens
Category: Metabolite Pathway / Drug Action

Compounds and other labels in the diagram
Cefonicid